Pathway figure: Schematic of the IL-11 signal transduction pathway
Paper: Interleukin-11: A pivotal player and potential therapeutic target in prostate cancer. Jinghua Zhong, et al. Curr Urol. 2026 Jan 29;20(3). PMC13068482, F2
Text mining of the figure suggests these Homo sapiens genes: ADAM10, JAK1, JAK2, PDK1, STAT3, STAT1

Caption: The schematic of the IL-11 signal transduction pathway. IL-11 activates 3 canonical intracellular downstream signaling pathways, PI3K/AKT, Ras/Raf/MAPK, and JAK/STAT3, through both classical and trans-signaling pathways. IL-11 = interleukin-11; JAK/STAT3 = janus kinase/signal transducer and activator of transcription; PI3K/AKT = phosphoinositide 3-kinase/protein kinase B; Ras/Raf/MAPK = rat sarcoma/rapidly accelerated fibrosarcoma/mitogen-activated protein kinase
